MNXR155248: CDP-choline: diacylglycerol choline phosphotransferase (20:5(5Z,8Z,11Z,14Z,17Z)/18:1(9Z))

Reaction: 1,2-Diacyl-sn-glycerol(20:5(5Z,8Z,11Z,14Z,17Z)/18:1(9Z)) (MNXM1091569) + CDP-choline (MNXM1103046) = Phosphatidylcholine(20:5(5Z,8Z,11Z,14Z,17Z)/18:1(9Z)) (MNXM1093798) + CMP (MNXM1103302)
Not balanced or not checked.
Compounds:
- 1,2-Diacyl-sn-glycerol(20:5(5Z,8Z,11Z,14Z,17Z)/18:1(9Z)) (MNXM1091569; biggM:12dgr205n31819Z)
- CDP-choline (MNXM1103046; chebi:58779), C14H25N4O11P2, charge -1, SMILES C[N+](C)(C)CCOP(=O)([O-])OP(=O)([O-])OC[C@H]1O[C@@H](N2C=CC(N)=NC2=O)[C@H](O)[C@@H]1O
- Phosphatidylcholine(20:5(5Z,8Z,11Z,14Z,17Z)/18:1(9Z)) (MNXM1093798; biggM:pc205n31819Z)
- CMP (MNXM1103302; chebi:60377), C9H12N3O8P, charge -2, SMILES NC1=NC(=O)N([C@@H]2O[C@H](COP(=O)([O-])[O-])[C@@H](O)[C@H]2O)C=C1

The same reaction in each source database:
- BiGG CHOPT_EPA_OLE_c (CDP-choline: diacylglycerol choline phosphotransferase (20:5(5Z,8Z,11Z,14Z,17Z)/18:1(9Z))): CMP C9H12N3O8P + H+ + Phosphatidylcholine(20:5(5Z,8Z,11Z,14Z,17Z)/18:1(9Z)) = CDPcholine C14H25N4O11P2 + 1,2-Diacyl-sn-glycerol(20:5(5Z,8Z,11Z,14Z,17Z)/18:1(9Z))
